phenylalanine transaminase:ilvE (Branched-chain-amino-acid aminotransferase, ilvE, UniProt P0AB80)

Organism: Escherichia coli K-12
EC: 2.6.1.42
Copies in the complex: 6

Reactions catalysed
Phenylpyruvic acid + L-Glutamic acid => Oxoglutaric acid + L-Phenylalanine

Function
Involved in catalytic activity. Acts on leucine, isoleucine and valine.